OptFlux repository model iCM925: Fatty acid metabolism /// Lysine degradation /// Tryptophan metabolism /// Butanoate metabolism
Organism: an organism that the file does not name
1 reaction and 1 gene.

1. (S)-3-Hydroxybutanoyl-CoA:NAD oxidoreductase (HACD1x), EC 1.1.1.35
   aacoa + h + nadh => 3hbcoa + nad  (cytoplasm)
   Genes: Cbei_0325